Ascorbic Acid
Drosophila melanogaster, Comparative Toxicogenomics Database, MeSH D001205

Interactions in context:
- Ascorbic Acid inhibits the reaction [GALT gene mutant form results in increased susceptibility to Galactose] (PMID 22773758)

Effects on cell and tissue processes:
- Ascorbic Acid inhibits the reaction [Galactose results in increased glutathione biosynthetic process] (PMID 22773758)
